MNXR168468: short-chain 2-methylacyl-CoA dehydrogenase

Reaction: oxidized [electron-transfer flavoprotein] (MNXM1090203) + 2-methylpropanoyl-CoA (MNXM1104531) = reduced [electron-transfer flavoprotein] (MNXM1090204) + 2-methylpropenoyl-CoA (MNXM1104781)
Not balanced or not checked.
EC numbers: 1.3.8.5 (short-chain 2-methylacyl-CoA dehydrogenase)

The same reaction in each source database:
- Rhea 44180: 2-methylpropanoyl-CoA + oxidized [electron-transfer flavoprotein] + H(+) = 2-methylpropenoyl-CoA + reduced [electron-transfer flavoprotein]
